an [oxidized DsbA protein] (cpd49003) in ModelSEED biochemistry

formula C10H13N4O4R4S2, charge 1; SMILES *[NH2+][C@H]1CSSC[C@@H](C(*)=O)NC(=O)[C@H](*)NC(=O)[C@H](*)NC1=O

MetaCyc an-oxidized-DsbA-protein

Formed in:
- a [reduced DsbA protein] [outside] + an [oxidized DsbB protein] [inside] <=> a [reduced DsbB protein] [inside] + an [oxidized DsbA protein] [outside] (rxn57349)
- ETR-Quinones + a [reduced DsbA protein] <=> ETR-Quinols + an [oxidized DsbA protein] (rxn58272)
Consumed in:
- Protein-Dithiols + an [oxidized DsbA protein] <=> Protein-Disulfides + a [reduced DsbA protein] (rxn57768)
- Apocytochromes-c + an [oxidized DsbA protein] <=> an apo-[c-type cytochrome] with a dislufide bridge + a [reduced DsbA protein] (rxn57918)